Regulon: FruR regulon
Organism: Bacillus clausii KSM-K16
Source: RegPrecise 3
Regulator type: Transcription factor
Size: 3 genes in 1 operons
Method: comparative genomics reconstruction; positions are relative to the first gene's start codon
Biological process: Fructose utilization
Effector: Fructose-6-phosphate
Regulator family: DeoR
Regulator locus tag: ABC1269
Regulog: FruR - Bacillales

Regulated operons:
- fruR-fruK-fruA. Site: TGATTGAATT-(0)-TGAATGTTTT at -58 (score 8.8). Genes: fruR (ABC1269): Transcriptional regulator of fructose utilization, DeoR family; fruK (ABC1270): 1-phosphofructokinase (EC 2.7.1.56); fruA (ABC1271): PTS system, fructose-specific IIA component (EC 2.7.1.69) / PTS system, fructose-specific IIB component (EC 2.7.1.69) / PTS system, fructose-specific IIC component (EC 2.7.1.69).
